A KEGG ortholog group

Pathways
* Pancreatic secretion (map04972)
* Protein digestion and absorption (map04974)

Functional classification
* KEGG Orthology (KO) > Brite Hierarchies > Protein families: metabolism > Peptidases and inhibitors
* KEGG Orthology (KO) > Brite Hierarchies > Protein families: genetic information processing > Chaperones and folding catalysts
* Enzymes > 3. Hydrolases > 3.4  Acting on peptide bonds (peptidases) > 3.4.17  Metallocarboxypeptidases > 3.4.17.1  carboxypeptidase A
* Peptidases and inhibitors > Metallo peptidases > Family M14: carboxypeptidase A family
* Chaperones and folding catalysts > Intramolecular chaperones > Other peptidases

Name of this ortholog: carboxypeptidase A1
KEGG ortholog K08779
Symbol: CPA1
EC: 3.4.17.1

Genes in model organisms
* Homo sapiens (human): CPA1
* Mus musculus (house mouse): Cpa1
* Rattus norvegicus (rat): Cpa1
* Danio rerio (zebrafish): cpa5, cpa1

Cross-references
* GO: 0004181

References
* Aloy P et al. Comparative analysis of the sequences and three-dimensional models of human procarboxypeptidases A1, A2 and B. Biol Chem 379:149-55 (1998) PMID:9524066
* Whitcomb DC and Lowe ME. Human pancreatic digestive enzymes. Dig Dis Sci 52:1-17 (2007) doi:10.1007/s10620-006-9589-z
